MNXR162595: Ribonucleoside-diphosphate reductase(ADP)(plasmoredoxin)

Reaction: Plasmoredoxin,oxidized (MNXM1094006) + dADP (MNXM735047) + H2O (WATER) = Plasmoredoxin,reduced (MNXM1094007) + ADP (MNXM40333)
Not balanced or not checked.
Compounds:
- Plasmoredoxin,oxidized (MNXM1094006; biggM:plrxox)
- dADP (MNXM735047; chebi:57667), C10H12N5O9P2, charge -3, SMILES NC1=NC=NC2=C1N=CN2[C@H]1C[C@H](O)[C@@H](COP(=O)([O-])OP(=O)([O-])[O-])O1
- H2O (WATER; mnx:WATER), H2O, charge 0, SMILES [H]O[H]
- Plasmoredoxin,reduced (MNXM1094007; biggM:plrxrd)
- ADP (MNXM40333; chebi:456216), C10H12N5O10P2, charge -3, SMILES NC1=NC=NC2=C1N=CN2[C@@H]1O[C@H](COP(=O)([O-])OP(=O)([O-])[O-])[C@@H](O)[C@H]1O

The same reaction in each source database:
- BiGG RNDR1c (Ribonucleoside-diphosphate reductase(ADP)(plasmoredoxin)): DADP C10H12N5O9P2 + H2O H2O + Plasmoredoxin,oxidized = ADP C10H12N5O10P2 + Plasmoredoxin,reduced
